Canonical Wnt Signaling Drives Myopia Development and Can Be Pharmacologically Modulated
Canonical Wnt Signaling Drives Myopia Development and Can Be Pharmacologically Modulated. Zhen Liu, et al. Invest Ophthalmol Vis Sci. 2021 Jul;62(9):21. PMC8288060, F7

Schematic diagram of canonical Wnt pathway activated in retina of FDM mice. Dvl-3 increased and APC decreased in the FDM mice, which lead to the nuclear accumulation of β-catenin and activation of canonical Wnt signaling pathway. Meanwhile, inhibition of the canonical Wnt pathway by niclosamide or DKK-1 results in alleviated myopia development.

Candidate Homo sapiens genes, from OCR of the figure and alias matching: APC, DKK1, CTNNB1
Candidate Mus musculus genes, from OCR of the figure and alias matching: Apc, Dkk1, Ctnnb1
